# reactive blue-2
Type: synthetic organic

Targets:
1. P2Y11 receptor [P2RY11] (antagonist, family selective; pIC50 5.0; human; PMID 10578132)
2. P2Y13 receptor [P2RY13] (antagonist; pIC50 5.7; human; PMID 12815166)
3. P2Y2 receptor [P2RY2] (antagonist, family selective; pIC50 6.0; human; PMID 10401562)
4. P2Y4 receptor [P2ry4] (antagonist, family selective; pIC50 4.7; rat; PMID 9647463)
5. P2Y6 receptor [P2RY6] (antagonist, family selective; pKB 6.0; human; PMID 26519900)
6. P2Y6 receptor [P2RY6] (antagonist; pIC50 4.5; human; PMID 16475938)